Reaction: beta-D-galacturonate (MNXM1106181) + H(+) (MNXM1) + NADPH (MNXM738702) = NADP(+) (MNXM5) + L-galactonate (MNXM636)
Mass and charge balanced.

The same reaction in each source database:
- KEGG: L-Galactonate + NADP+ <=> D-Galacturonate + NADPH + H+
- SABIO-RK: H+ + NADPH + D-Galacturonate = NADP+ + L-Galactonate
- ModelSEED: NADP + L-Galactonate = NADPH + H+ + D-Galacturonate
- ModelSEED: NADP + L-Galactonate = NADPH + H+ + galacturonate

Names: L-galactonate:NADP+ oxidoreductase; R07676; D-galactonate reductase; alcohol dehydrogenase (NADP(+)); aldose reductase; D-galacturonate reductase
EC numbers: 1.1.1.-; 1.1.1.2 (alcohol dehydrogenase (NADP(+))); 1.1.1.21 (aldose reductase); 1.1.1.365 (D-galacturonate reductase)
Source identifiers: KEGG R07676, SABIO-RK 10012, ModelSEED rxn07491, ModelSEED rxn15697
MetaNetX MNXR150038
